EC 3.4.24.80: membrane-type matrix metalloproteinase-1 (BRENDA) (part 3 of 11)
Reaction: endopeptidase activity. Activates progelatinase A by cleavage of the propeptide at Asn37-/-Leu. Other bonds hydrolysed include Gly35-/-Ile in the propeptide of collagenase 3, and Asn341-/-Phe, Asp441-/-Leu and Gln354-/-Thr in the aggrecan interglobular domain

Substrates and products (continued):
- Gelatin + H2O -> ? (poor activity); Homo sapiens [Tam 2004]
- Gelatin + H2O -> ? (rat-tail tendon type I collagen boiled for 5 min and denatured to gelatin, when degraded by deltaTM-MT1-MMP and cdMT1-MMP); Homo sapiens [Hurst 2004]
- gelsolin + H2O -> ?; Homo sapiens [Hwang 2006, Arroyo 2007]
- heparin-binding epidermal growth factor + H2O -> ? (the enzyme removes the NH2-terminal 20 amino acids by cleaving between A-83LC); Mus musculus, Homo sapiens [Koshikawa 2010]
- heparin-binding epidermal growth factor + H2O -> heparin-binding epidermal growth factor mN3-fragment + ?; Homo sapiens [Koshikawa 2011]
- inactive pro-matrix metalloproteinase-2 + H2O -> active matrix metalloproteinase-2 + ?; Homo sapiens [Currie 2007]
- inter-alpha inhibitor H4 + H2O -> ?; Homo sapiens [Hwang 2006]
- intercellular cell adhesion molecule-1 + H2O -> ?; Homo sapiens [Sithu 2007]
- KiSS-1/metastin + H2O -> ?; Homo sapiens [Arroyo 2007]
- Laminin + H2O -> ?; Homo sapiens [Arroyo 2007, Nguyen 2011]
- Laminin-1 + H2O -> ?; Homo sapiens [Seiki 2003, Itoh 2006a]
- laminin-5 + H2O -> ?; Homo sapiens [Seiki 2003]
- laminin-5 beta3 chain + H2O -> ?; Homo sapiens [Itoh 2006a]
- mannose-binding lectin + H2O -> ?; Homo sapiens [Barbolina 2008]
- MCP-3/CCL7 + H2O -> ?; Homo sapiens [Arroyo 2007]
- membrane-bound Semaphorin 4D + H2O -> soluble Semaphorin 4D + ?; Mus musculus [Basile 2007]
- methoxycoumarin-4-acetyl-Lys-Pro-Leu-Gly-Leu-Lys(2,4-dinitrophenyl)-Ala-Arg-NH2 + H2O -> methoxycoumarin-4-acetyl-Lys-Pro-Leu-Gly + Leu-Lys(2,4-dinitrophenyl)-Ala-Arg-NH2; Homo sapiens [Decaneto 2015]
- MOCAcPLGLA2pr-dinitrophenol-A-RNH2 + H2O -> ? (fluorogenic substrate); Homo sapiens [Toth 2002]
- MUC-1 + H2O -> ?; Homo sapiens [Barbolina 2008]
- N-cadherin + H2O -> ?; Homo sapiens [Barbolina 2008]
- N-hexanoyl((GP-4-hydroxy-L-proline)5GPK(7-methoxycoumarin-4-yl)acetyl)GPQGLRGQK(2,4-dinitrophenyl)GVR(GP-4-hydroxy-L-proline)5-NH2 + H2O -> N-hexanoyl((GP-4-hydroxy-L-proline)5GPK(7-methoxycoumarin-4-yl)acetyl)GPQGL + RGQK(2,4-dinitrophenyl)GVR(GP-4-hydroxy-L-proline)5-NH2; Homo sapiens [Hurst 2004]
- PA83 -> ? (efficiently cleaved by MT1-MMP at the substrate-enzyme ratio as low as 1: 50); Homo sapiens [Rozanov 2005]
- peptide IAG + H2O -> ? (enzyme binding structure, modelling, overview); Homo sapiens [Decaneto 2017]
- pericentrin + H2O -> ?; Homo sapiens [Arroyo 2007]
- pro-alpha v integrin + H2O -> ?; Homo sapiens [Seiki 2003]
- pro-alpha5 integrin subunit + H2O -> ?; Homo sapiens [Barbolina 2008]
- pro-alpha5beta3 integrin subunit + H2O -> ?; Homo sapiens [Barbolina 2008]
- pro-matrix metalloproteinase-13 + H2O -> ? (activation); Homo sapiens [Arroyo 2007]
- pro-matrix metalloproteinase-8 + H2O -> ? (activation); Homo sapiens [Arroyo 2007]
- pro-MMP-2 + H2O -> ?; Homo sapiens [Wu 2004]
- pro-MMP-2 + H2O -> mature MMP-12 + MMP-2 pro-peptide; Homo sapiens [Kaner 2009]
- pro-MMP-2 + H2O -> MMP-2 + ?; Homo sapiens [Cao 2008]
- pro-MMP-2 + H2O -> MMP-2 + MMP-2 propeptide; Homo sapiens [Crispi 2009]
- pro-MMP-2 + H2O -> MMP-2 + MMP-2 propeptide (pro-MMP-2 is cleaved by an adjacent TIMP-2-free MT1-MMP between Asn37 and Leu38, generating an activated intermediate form that is further processed to the fully activated form by an intermolecular auto-cleavage when an intermediate form is present at a sufficiently high concentration at the cell surface, mechanism, overview. MT1-MMP cannot cleave other direct substrates at the TIMP-2 level that induces efficient pro-MMP-2 processing); Mus musculus, Homo sapiens [Sato 2010]
- pro-MMP-2 -> ? (MT1-MMP accomplishes full pro-MMP-2 activation, cleavage within the prodomain at the Asn37-Leu38 peptide bond); Homo sapiens [Toth 2005]
- pro-MMP2 + H2O -> MMP-2 + ? (activation in the presence of TIMP-2); Homo sapiens [Kudo 2007]
- pro-tissue necrosis factor alpha + H2O -> ?; Homo sapiens [Arroyo 2007, Barbolina 2008]
- pro-transforming growth factor beta + H2O -> ?; Homo sapiens [Arroyo 2007, Barbolina 2008]
- progelatinase A + H2O -> ?; Homo sapiens, Rattus norvegicus [Lohi 1996, Shofuda 2001, Uekita 2001]
- progelatinase A + H2O -> ? (21 kDa fragment); Homo sapiens [Toth 2002]
- progelatinase A + H2O -> ? (cleaves at N37-L38 and N80-Y81); Homo sapiens [Will 1996]
- progelatinase A + H2O -> ? (syn: pro-matrix metalloproteinase 2, leads to activation of progelatinase A); Homo sapiens [Butler 1998, Galvez 2001, Pei 1996, Rozanov 2001, Rozanov 2002, Seiki 2003, Shofuda 2001]
- progelatinase A + H2O -> gelatinase A + ? (activation, gelatinase A is matrix metalloproteinase-2); Homo sapiens [Arroyo 2007]
- progelatinase A E375A + H2O -> ? (syn: pro-matrix metalloproteinase 2, cleaves at N37-L38 only); Homo sapiens [Will 1996]
- proMMP-13 + H2O -> ? (activation); Homo sapiens [Itoh 2006a, Barbolina 2008]
- proMMP-2 + H2O -> ?; Homo sapiens [Hwang 2006]
- proMMP-2 + H2O -> ? (activation); Sus scrofa, Homo sapiens [Alvarado 2008, Itoh 2006a, Barbolina 2008]
- proMMP-2 + H2O -> MMP-2 + ? (activation); Homo sapiens [Wu 2007]
- proMMP-8 + H2O -> ? (activation); Homo sapiens [Itoh 2006a, Barbolina 2008]
- rat-tail tendon type I collagen + H2O -> ? (degraded by deltaTM-MT1-MMP at 37°C); Homo sapiens [Hurst 2004]
- receptor of complement component 1q + H2O -> ? (cleaves at Gly79-Gln80, cleavage with CAT/PEX domain leads to fragments with the following MW: 17 kDa, 12 kDa and 11 kDa); Homo sapiens [Rozanov 2002]
- receptor-activator of NF-kB ligand + H2O -> ?; Homo sapiens [Barbolina 2008]
- recombinant mutated aggrecan fusion protein 1 + H2O -> ?; Homo sapiens [Buttner 1998]
- SDF-1/CXCL12 + H2O -> ?; Homo sapiens [Arroyo 2007]
- syndecan + H2O -> ?; Homo sapiens [Arroyo 2007]
- syndecan-1 + H2O -> ?; Homo sapiens [Kudo 2007, Itoh 2006a]
- syndecan-1 core protein + H2O -> ?; Homo sapiens [Barbolina 2008]
- syndecan-1 core protein + H2O -> ? (cleaves preferably at G245-L246 peptide bond); Homo sapiens [Endo 2003]
- syndecan-1 G245L glutathione transferase protein + H2O -> ? (cleaves at G82-L83 peptide bond); Homo sapiens [Endo 2003]
- testican-1 + H2O -> ?; Homo sapiens [Kudo 2007]
- tissue transglutaminase + H2O -> ?; Homo sapiens [Arroyo 2007, Barbolina 2008]
- transglutaminase + H2O -> ?; Homo sapiens [Barbolina 2008]
- transglutaminase + H2O -> ? (tissue transglutaminase that binds fibronectin); Homo sapiens [Seiki 2003]
- type 1 collagen + H2O -> ?; Homo sapiens [Shields 2011]
- Type I collagen + H2O -> ?; Homo sapiens [Seiki 2003, Munshi 2004, Wu 2004, Wu 2007, Lee 2007, Arroyo 2007, Itoh 2006a, Cao 2008, Lee 2006, Itoh 2006b, Barbolina 2008, Birukawa 2014]
- Type I collagen + H2O -> ? (type I collagen binds MT1-MMP via a hemopexin-like domain and is cleaved); Homo sapiens [Niiya 2009]
- type I collagen + H2O -> denatured type I collagen (bound by recombinant linker/hemopexin C domain of MT1-MMP); Homo sapiens [Tam 2004]
- type I collagen chain alpha-1 + H2O -> ?; Homo sapiens [Gioia 2007]
- type I collagen chain alpha-2 + H2O -> ?; Homo sapiens [Gioia 2007]
- type II collagen + H2O -> ?; Homo sapiens [Seiki 2003, Arroyo 2007, Itoh 2006a]
- type III collagen + H2O -> ?; Homo sapiens [Seiki 2003, Arroyo 2007, Itoh 2006a]
- type-I collagen + H2O -> ?; Homo sapiens [Eisenach 2012]
- Vitronectin + H2O -> ?; Homo sapiens [Seiki 2003, Hwang 2006, Arroyo 2007, Itoh 2006a]

Metals and ions:
- preparation of apo-MT1-MMP (metal-free material) and preparation of Co2+-MT1-MMP. Co2+-MMP-1 is obtained by removal of the native metal dialyzing against o-phenanthroline and successively addition of cobalt salt, method overview; Homo sapiens [Decaneto 2017]
- Ca2+ (a calcium- and zinc-dependent transmembrane endopeptidase); Homo sapiens [Decaneto 2015]
- Ca2+ (enzyme-bound); Homo sapiens [Decaneto 2017]
- pervanadate (a tyrosine phosphatase inhibitor, regulates the activity of MT-MMPs, and accelerates MMP14-mediated shedding of several membrane-anchored proteins); Mus musculus, Homo sapiens [Liu 2010]
- Zn2+ (a calcium- and zinc-dependent transmembrane endopeptidase); Homo sapiens [Decaneto 2015]
- Zn2+ (a zinc-dependent endopeptidase); Homo sapiens, Rattus norvegicus, Mus musculus [Pahwa 2019, de Vos 2018, Majali-Martinez 2017, Overland 2015, Ikonomidis 2017, Butler 2017]
- Zn2+ (dependent); Homo sapiens [Arroyo 2007, Itoh 2006a]
- Zn2+ (dependent on); Rattus norvegicus, Homo sapiens [Kolodziej 2010, Eisenach 2012, Ogata 2014, Ma 2014]
- Zn2+ (zinc-dependent endopeptidase); Homo sapiens, Danio rerio, Mus musculus [Cuffaro 2019, de Vos 2018, Sakr 2018]
- Zn2+ (zinc-dependent endopeptidase, Zn2+ has a catalytic function); Homo sapiens [Decaneto 2017]
- Zn2+ (zinc-dependent endopeptidase, enzyme inactivation by removal of the active site Zn2+ by dialysis); Homo sapiens [Cerofolini 2016]

Activators (+):
- MMP14 requires removal of an N-terminal pro-domain sequence for its activation; Homo sapiens, Danio rerio [de Vos 2018]
- MT1-MMP activation does not occur in response to GMP or adenosine 5'-[gamma-thio]triphosphate (ATPgammaS). The activation is specific to MMP14 as it is inhibited by a specific MMP14 peptide inhibitor and siRNA knockdown. MMP14 activation by GTPgammaS is pertussis toxin-sensitive; Rattus norvegicus, Mus musculus [Overland 2015]
- MT1-MMP expression at the cell surface is increased by leptin; Rattus norvegicus [Schram 2008]
- beta1 integrin clustering enhances MT1-MMP expression; Homo sapiens [Barbolina 2007]
- collagen I up-regulates both MT1-MMP gene and functions in various cell types; Homo sapiens [Majkowska 2017]
- membrane proteins are cleaved by MT1-MMP in a MMI270-sensitive manner; Homo sapiens [Niiya 2009]
- phosphorylation of MT1-MMP mediates its activity through directing cellular localization; Mus musculus [Ikonomidis 2017]
- sphingosine-1-phosphate is necessary for the transactivation of the epidermal growth factor receptor by MTI-MMP; Homo sapiens [Langlois 2007]
- the PEX domain is required for activating cleavage activity on substrate proMMP-2 on the cell surface; Homo sapiens [Itoh 2001]
- angiotensin II; Rattus norvegicus, Mus musculus [Overland 2015]
- claudin (activation of matrix metalloproteinase-2 is enhanced by association with claudin); Homo sapiens [Seiki 2003]
- claudin (recruits MT-MMP and MMP-2 at a tight junction to achieve elevated focal concentrations, and consequently enhances activation of pro-MMP-2); Mus musculus, Homo sapiens [Sato 2010]
- cytokine (protein levels of the enzyme significantly increase by FGF-2 plus VEGF-A, only slightly by FGF-1, and not at all by VEGF-A); Bos taurus [Nisato 2005]
- endothelin; Sus scrofa [Deschamps 2008]
- furin (activates proMT1-MMP, occurs intracellularly after exit from the Golgi apparatus and prior to its arrival at the plasma membrane); Homo sapiens [Mazzone 2004]
- furin (involved in the activation of MT1-MMP); Homo sapiens [Rozanov 2005]
- G protein (MMP14 is directly activated by G protein betagamma subunits in a membrane-delimited manner, mechanism, overview); Mus musculus [Overland 2015]
- G protein (MMP14 is directly activated by G protein betagamma subunits in a membrane-delimited manner, mechanism, overview. Gallein inhibits stimulation of MMP14 activity by GTPgammaS in cardiac myocyte membranes); Rattus norvegicus [Overland 2015]
- GTP; Rattus norvegicus, Mus musculus [Overland 2015]
- guanosine 5'-O-[gamma-thio]triphosphate (GTPgammaS); Rattus norvegicus, Mus musculus [Overland 2015]
- pervanadate; Homo sapiens [Barbolina 2008]
- phenylephrine; Rattus norvegicus, Mus musculus [Overland 2015]
- phorbol 12-myristate 13-acetate; Homo sapiens [Egawa 2006]
- Protein kinase C; Sus scrofa [Deschamps 2008]
- TAPI-1 (leads to higher amounts of the MT1-MMP 32 kDa form in the media, also slightly increases the amount of the 50 kDa species of MT1-MMP); Homo sapiens [Toth 2005]
- TGF-beta1 (induces MT1-MMP expression and enhances its activity); Homo sapiens [Munshi 2004]
- thyroid hormone (indirectly regulates expression of the gene); Xenopus laevis [Hasebe 2006]
- TIMP-2 (required, MT-MMP1 must form a homophilic ternary complex with TIMP-2 and pro-MMP-2 to activate MMP-2); Homo sapiens [Itoh 2001]

Inhibitors (-):
- MT1-MMP is inhibited by endogenous inhibitors TIMP-2, -3, and -4, but not by TIMP-1. MT1-MMP on cell surface rapidly turns over by auto-degradation or clathrin-dependent internalization. MT1-MMP inactivated by TIMP-2 avoids auto-degradation, and accumulates on the cell surface, overview; Homo sapiens [Sato 2010]
- MT1-MMP on cell surface rapidly turns over by auto-degradation or clathrin-dependent internalization. MT1-MMP inactivated by TIMP-2 avoids auto-degradation, and accumulates on the cell surface, overview; Mus musculus [Sato 2010]
- TIMP-1 does not block up-regulation of VEGF-A by MT1-MMP, aprotinin, Pefabloc SC, leupeptin and pepstatin A fail to modulate the VEGF expression, wortmannin, PD98059 nor SB203580 affect MT1-MMP-mediated VEGF induction; Homo sapiens [Sounni 2004]
- TIMP-1 does not inhibit endothelial cell invasion; Bos taurus [Nisato 2005]
- cells cotransfected with TIMP-1 cDNA along with MT1-MMP and pMMP-2 cDNAs result in partial inhibition of substrate degradation, down to the basal digestion level resulting from MT1-MMP alone, wortmannin and PD98059 do not interfer with MT1-MMP-induced cell migration, CDC42 (N17) and RhoA(N19) have no effect on MT1-MMP-dependent cell migration; Homo sapiens [Cao 2004]
- design, synthesis, and biological evaluation of bifunctional inhibitors of membrane type 1 matrix metalloproteinase (MT1-MMP), overview; Homo sapiens [Cuffaro 2019]
- insensitive to TIMP-1; Mus musculus [Basile 2007]
- mercaptosulfide and hydroxamate inhibitors; Homo sapiens [Hurst 2004]
- mercaptosulfide inhibitors, interacting exclusively at the enzyme active site, strong stereoselectivity at the P1' and zinc-binding groups, competitive and reverse inhibition; Homo sapiens [Hurst 2005]
- migration of HT1080 cells on type I collagen not supressed by TIMP-1; Homo sapiens [Takino 2004]
- no inhibitor: TIMP-1; Homo sapiens [Rozanov 2002, Seiki 2003, Will 1996]
- not inhibited by E-64 and aprotinin; Homo sapiens [Hawinkels 2010]
- not inhibited by TIMP-1; Homo sapiens [Itoh 2006a, Egawa 2006, Itoh 2006b]
- not inhibited by tissue inhibitor of metalloproteinase-1; Homo sapiens [Kudo 2007]
- not inhibited by tissue inhibitor of metalloproteinases-1; Homo sapiens [Lee 2007]
- synthesis of a series of phenyl piperidine a-sulfone hydroxamate derivatives, inhibitory potencies on different MMPs, overview. No inhibition by derivatives 1-cyclopropyl-N-hydroxy-4-[[4-(4-phenylpiperazin-1-yl)phenyl]sulfonyl]piperidine-4-carboxamide, 4-([4-[4-(2,4-dimethylphenyl)piperazin-1-yl]phenyl]sulfonyl)-N-hydroxytetrahydro-2H-pyran-4-carboxamide, N-hydroxy-4-[(4-[4-[3-(trifluoromethyl)phenyl]piperazin-1-yl]phenyl)sulfonyl]tetrahydro-2H-pyran-4-carboxamide, N-hydroxy-4-([4-[4-(2-methoxyphenyl)piperazin-1-yl]phenyl]sulfonyl)tetrahydro-2H-pyran-4-carboxamide, N-hydroxy-4-([4-[4-(2-methylphenyl)piperidin-1-yl]phenyl]sulfonyl)tetrahydro-2H-pyran-4-carboxamide, 4-([4-[4-(2-chlorophenyl)piperidin-1-yl]phenyl]sulfonyl)-N-hydroxytetrahydro-2H-pyran-4-carboxamide, N-hydroxy-4-[(4-[4-[2-(trifluoromethyl)phenyl]piperidin-1-yl]phenyl)sulfonyl]tetrahydro-2H-pyran-4-carboxamide, 4-([4-[4-(2-ethoxyphenyl)piperidin-1-yl]phenyl]sulfonyl)-N-hydroxytetrahydro-2H-pyran-4-carboxamide, 4-([4-[4-(4'-fluorobiphenyl-4-yl)piperidin-1-yl]phenyl]sulfonyl)-N-hydroxytetrahydro-2H-pyran-4-carboxamide, and 4-[(4-[4-[2-ethyl-5-(propan-2-yl)phenyl]piperidin-1-yl]phenyl)sulfonyl]-N-hydroxytetrahydro-2H-pyran-4-carboxamide; Rattus norvegicus [Kolodziej 2010]
- (2R)-4-(1,3-dioxo-1,3-dihydro-2H-isoindol-2-yl)-N-hydroxy-2-[[(4'-methoxybiphenyl-4-yl)sulfonyl](propan-2-yloxy)amino]butanamide; Homo sapiens [Cuffaro 2019]
- (2R)-4-(acetylamino)-2-[(biphenyl-4-ylsulfonyl)amino]-N-hydroxybutanamide; Homo sapiens [Cuffaro 2019]
- 1-cyclopropyl-N-hydroxy-4-[(4-[4-[4-(trifluoromethyl)phenyl]piperazin-1-yl]phenyl)sulfonyl]piperidine-4-carboxamide; Rattus norvegicus [Kolodziej 2010]
- 4-([4-[4-(2-chlorophenyl)piperazin-1-yl]phenyl]sulfonyl)-N-hydroxytetrahydro-2H-pyran-4-carboxamide; Rattus norvegicus [Kolodziej 2010]
- 4-([4-[4-(2-fluorophenyl)piperazin-1-yl]phenyl]sulfonyl)-N-hydroxytetrahydro-2H-pyran-4-carboxamide; Rattus norvegicus [Kolodziej 2010]
- 4-([4-[4-(4-chlorophenyl)piperidin-1-yl]phenyl]sulfonyl)-N-hydroxytetrahydro-2H-pyran-4-carboxamide; Rattus norvegicus [Kolodziej 2010]
- AB815 (against hinge region of MT1-MMP); Homo sapiens [Rozanov 2005]
- Acetohydroxamic acid (inhibition of Co2+-MT1-MMP); Homo sapiens [Decaneto 2017]
- AG3340 (inhibits MT1-MMP in a sub-nanomolar range); Mus musculus [Savinov 2005]
- AGN3340; Homo sapiens [Rozanov 2002]

References:
[Buttner 1998] Buttner, F.H.; Hughes, C.E.; Margerie, D.; Lichte, A.; Tschesche, H.; Caterson, B.; Bartnik, E. Membrane type 1 matrix metalloproteinase (MT1-MMP) cleaves the recombinant aggrecan susbtrate rAgg1murt at the æaggrecanase' and the MMP sites. Characterization of MT1-MMP catabolic activities on the interglobular domain of aggrecan (1998), Biochem. J., 333, 159-165.
[Butler 1998] Butler, G.; Butler, M.J.; Atkinson, S.J.; Will, H.; Tamura, T.; van Westrum Steven, S.; Crabbe, T.; Clements, J.; d'Ortho, M.P.; Murphy, G. The TIMP2 membrane type 1 metalloproteinase "receptor" regulates the concentration and efficient activation of progelatinase A. A kinetic study (1998), J. Biol. Chem., 273, 871-880.
[Endo 2003] Endo, K.; Takino, T.; Miyamori, H.; Kinsen, H.; Yoshizaki, T.; Furukawa, M.; Sato, H. Cleavage of syndecan-1 by membrane-type matrix metalloproteinase-1 stimulates cell migration (2003), J. Biol. Chem., 278, 40764-40770.
[Galvez 2001] Galvez, B.G.; Matias-Roman, S.; Albar, J.P.; Sanchez-Madrid, F.; Arroyo, A.G. Membrane type 1-matrix metalloproteinase is activated during migration of human endothelial cells and modulates endothelial motility and matrix remodeling (2001), J. Biol. Chem., 276, 37491-37500.
[Lohi 1996] Lohi, J.; Lehti, K.; Westermarck, J.; Kahari, V.M.; Keski-Oja, J. Regulation of membrane-type matrix metalloproteinase-1 expression by growth factors and phorbol 12-myristate 13-acetate (1996), Eur. J. Biochem., 239, 239-247.
[Pei 1996] Pei, D.; Weiss, S.J. Transmembrane-deletion mutants of the membrane-type matrix metalloproteinase-1 process progelatinase A and express intrinsic matrix-degrading activity (1996), J. Biol. Chem., 271, 9135-9140.
[Rozanov 2001] Rozanov, D.V.; Deryugina, E.I.; Ratnikov, B.I.; Monosov, E.Z.; Marchenko, G.N.; Quigley, J.P.; Strongin, A.Y. Mutation analysis of membrane type-1 matrix metalloproteinase (MT1-MMP). The role of the cytoplasmic tail Cys574, the active site Glu240, and furin cleavage motifs in oligomerization, processing, and self-proteolysis of MT1-MMP expressed in breast carcinoma cells (2001), J. Biol. Chem., 276, 25705-25714.
[Rozanov 2002] Rozanov, D.V.; Ghebrehiwet, B.; Postnova, T.I.; Eichinger, A.; Deryugina, E.I.; Strongin, A.Y. The hemopexin-like C-terminal domain of membrane type 1 matrix metalloproteinase regulates proteolysis of a multifunctional protein, gC1qR (2002), J. Biol. Chem., 277, 9318-9325.
[Seiki 2003] Seiki, M. Membrane-type 1 matrix metalloproteinase: a key enzyme for tumor invasion (2003), Cancer Lett., 194, 1-11.
[Shofuda 2001] Shofuda, K.I.; Hasenstab, D.; Kenagy, R.D.; Shofuda, T.; Li, Z.Y.; Lieber, A.; Clowes, A.W. Membrane-type matrix metalloproteinase-1 and -3 activity in primate smooth muscle cells (2001), FASEB J., 15, 2010-2012.
[Toth 2002] Toth, M.; Hernandez-Barrantes, S.; Osenkowski, P.; Bernardo, M.M.; Gervasi, D.C.; Shimura, Y.; Meroueh, O.; Kotra, L.P.; Galvez, B.G.; Arroyo, A.G.; Mobashery, S.; Fridman, R. Complex pattern of membrane type 1 matrix metalloproteinase shedding: regulation by autocatalytic cell surface inactivation of active enzyme (2002), J. Biol. Chem., 277, 26340-26350.
[Uekita 2001] Uekita, T.; Itoh, Y.; Yana, I.; Ohno, H.; Seiki, M. Cytoplasmic tail-dependent internalization of membrane-type 1 matrix metalloproteinase is important for its invasion-promoting activity (2001), J. Cell Biol., 155, 1345-1356.
[Will 1996] Will, H.; Atkinson, S.J.; Butler, G.S.; Smith, B.; Murphy, G. The soluble catalytic domain of membrane type 1 matrix metalloproteinase cleaves the propeptide of progelatinase A and initiates autoproteolytic activation. Regulation by TIMP-2 and TIMP-3 (1996), J. Biol. Chem., 271, 17119-17123.
[Hurst 2004] Hurst, D.R.; Schwartz, M.A.; Ghaffari, M.A.; Jin, Y.; Tschesche, H.; Fields, G.B.; Sang, Q.A. Catalytic- and ecto-domains of membrane type 1-matrix metalloproteinase have similar inhibition profiles but distinct endopeptidase activities (2004), Biochem. J., 377, 775-779.
[Toth 2005] Toth, M.; Osenkowski, P.; Hesek, D.; Brown, S.; Meroueh, S.; Sakr, W.; Mobashery, S.; Fridman, R. Cleavage at the stem region releases an active ectodomain of the membrane type 1 matrix metalloproteinase (2005), Biochem. J., 387, 497-506.
[Hurst 2005] Hurst, D.R.; Schwartz, M.A.; Jin, Y.; Ghaffari, M.A.; Kozarekar, P.; Cao, J.; Sang, Q.X. Inhibition of enzyme activity of and cell-mediated substrate cleavage by membrane type 1 matrix metalloproteinase by newly developed mercaptosulphide inhibitors (2005), Biochem. J., 392, 527-536.
[Takino 2004] Takino, T.; Miyamori, H.; Watanabe, Y.; Yoshioka, K.; Seiki, M.; Sato, H. Membrane type 1 matrix metalloproteinase regulates collagen-dependent mitogen-activated protein/extracellular signal-related kinase activation and cell migration (2004), Cancer Res., 64, 1044-1049.
[Nisato 2005] Nisato, R.E.; Hosseini, G.; Sirrenberg, C.; Butler, G.S.; Crabbe, T.; Docherty, A.J.; Wiesner, M.; Murphy, G.; Overall, C.M.; Goodman, S.L.; Pepper, M.S. Dissecting the role of matrix metalloproteinases (MMP) and integrin alpha(v)beta3 in angiogenesis in vitro: absence of hemopexin C domain bioactivity, but membrane-Type 1-MMP and alpha(v)beta3 are critical (2005), Cancer Res., 65, 9377-9387.
[Hasebe 2006] Hasebe, T.; Hartman, R.; Matsuda, H.; Shi, Y.B. Spatial and temporal expression profiles suggest the involvement of gelatinase A and membrane type 1 matrix metalloproteinase in amphibian metamorphosis (2006), Cell Tissue Res., 324, 105-116.
[Rozanov 2005] Rozanov, D.V.; Golubkov, V.S.; Strongin, A.Y. Membrane type-1 matrix metalloproteinase (MT1-MMP) protects malignant cells from tumoricidal activity of re-engineered anthrax lethal toxin (2005), Int. J. Biochem. Cell Biol., 37, 142-154.
[Sounni 2004] Sounni, N.E.; Roghi, C.; Chabottaux, V.; Janssen, M.; Munaut, C.; Maquoi, E.; Galvez, B.G.; Gilles, C.; Frankenne, F.; Murphy, G.; Foidart, J.M.; Noel, A. Up-regulation of vascular endothelial growth factor-A by active membrane-type 1 matrix metalloproteinase through activation of Src-tyrosine kinases (2004), J. Biol. Chem., 279, 13564-13574.
[Cao 2004] Cao, J.; Kozarekar, P.; Pavlaki, M.; Chiarelli, C.; Bahou, W.F.; Zucker, S. Distinct roles for the catalytic and hemopexin domains of membrane type 1-matrix metalloproteinase in substrate degradation and cell migration (2004), J. Biol. Chem., 279, 14129-14139.
[Munshi 2004] Munshi, H.G.; Wu, Y.I.; Mukhopadhyay, S.; Ottaviano, A.J.; Sassano, A.; Koblinski, J.E.; Platanias, L.C.; Stack, M.S. Differential regulation of membrane type 1-matrix metalloproteinase activity by ERK 1/2- and p38 MAPK-modulated tissue inhibitor of metalloproteinases 2 expression controls transforming growth factor-beta1-induced pericellular collagenolysis (2004), J. Biol. Chem., 279, 39042-39050.
[Tam 2004] Tam, E.M.; Moore, T.R.; Butler, G.S.; Overall, C.M. Characterization of the distinct collagen binding, helicase and cleavage mechanisms of matrix metalloproteinase 2 and 14 (gelatinase A and MT1-MMP): the differential roles of the MMP hemopexin c domains and the MMP-2 fibronectin type II modules in collage (2004), J. Biol. Chem., 279, 43336-43344.
[Wu 2004] Wu, Y.I.; Munshi, H.G.; Sen, R.; Snipas, S.J.; Salvesen, G.S.; Fridman, R.; Stack, M.S. Glycosylation broadens the substrate profile of membrane type 1 matrix metalloproteinase (2004), J. Biol. Chem., 279, 8278-8289.
[Savinov 2005] Savinov, A.Y.; Rozanov, D.V.; Golubkov, V.S.; Wong, F.S.; Strongin, A.Y. Inhibition of membrane type-1 matrix metalloproteinase by cancer drugs interferes with the homing of diabetogenic T cells into the pancreas (2005), J. Biol. Chem., 280, 27755-27758.
[Mazzone 2004] Mazzone, M.; Baldassarre, M.; Beznoussenko, G.; Giacchetti, G.; Cao, J.; Zucker, S.; Luini, A.; Buccione, R. Intracellular processing and activation of membrane type 1 matrix metalloprotease depends on its partitioning into lipid domains (2004), J. Cell Sci., 117, 6275-6287.
[Hwang 2006] Hwang, H.J.; Park, H.J.; Chung, H.J.; Min, H.Y.; Park, E.J.; Hong, J.Y.; Lee, S.K. Inhibitory effects of caffeic acid phenethyl ester on cancer cell metastasis mediated by the down-regulation of matrix metalloproteinase expression in human HT1080 fibrosarcoma cells (2006), J. Nutr. Biochem., 17, 356-362.
[Deschamps 2008] Deschamps, A.M.; Zavadzkas, J.; Murphy, R.L.; Koval, C.N.; McLean, J.E.; Jeffords, L.; Saunders, S.M.; Sheats, N.J.; Stroud, R.E.; Spinale, F.G. Interruption of endothelin signaling modifies membrane type 1 matrix metalloproteinase activity during ischemia and reperfusion (2008), Am. J. Physiol. Heart Circ. Physiol., 294, H875-H883.
[Wu 2007] Wu, Y.I.; Munshi, H.G.; Snipas, S.J.; Salvesen, G.S.; Fridman, R.; Stack, M.S. Activation-coupled membrane-type 1 matrix metalloproteinase membrane trafficking (2007), Biochem. J., 407, 171-177.
[Lee 2007] Lee, H.; Sodek, K.L.; Hwang, Q.; Brown, T.J.; Ringuette, M.; Sodek, J. Phagocytosis of collagen by fibroblasts and invasive cancer cells is mediated by MT1-MMP (2007), Biochem. Soc. Trans., 35, 704-706.
[Kudo 2007] Kudo, T.; Takino, T.; Miyamori, H.; Thompson, E.W.; Sato, H. Substrate choice of membrane-type 1 matrix metalloproteinase is dictated by tissue inhibitor of metalloproteinase-2 levels (2007), Cancer Sci., 98, 563-568.
[Arroyo 2007] Arroyo, A.G.; Genis, L.; Gonzalo, P.; Matias-Roman, S.; Pollan, A.; Galvez, B.G. Matrix metalloproteinases: new routes to the use of MT1-MMP as a therapeutic target in angiogenesis-related disease (2007), Curr. Pharm. Des., 13, 1787-1802.
[Alvarado 2008] Alvarado, J.; del Castillo, J.R.; Thomas, L.E. Modulation of membrane type 1 matrix metalloproteinase by LPS and gamma interferon bound to extracellular matrix in intestinal crypt cells (2008), Cytokine, 41, 155-161.
[Itoh 2006a] Itoh, Y. MT1-MMP: a key regulator of cell migration in tissue (2006), IUBMB Life, 58, 589-596.
[Egawa 2006] Egawa, N.; Koshikawa, N.; Tomari, T.; Nabeshima, K.; Isobe, T.; Seiki, M. Membrane type 1 matrix metalloproteinase (MT1-MMP/MMP-14) cleaves and releases a 22-kDa extracellular matrix metalloproteinase inducer (EMMPRIN) fragment from tumor cells (2006), J. Biol. Chem., 281, 37576-37585.
[Sithu 2007] Sithu, S.D.; English, W.R.; Olson, P.; Krubasik, D.; Baker, A.H.; Murphy, G.; D'Souza, S.E. Membrane-type 1-matrix metalloproteinase regulates intracellular adhesion molecule-1 (ICAM-1)-mediated monocyte transmigration (2007), J. Biol. Chem., 282, 25010-25019.
[Basile 2007] Basile, J.R.; Holmbeck, K.; Bugge, T.H.; Gutkind, J.S. MT1-MMP controls tumor-induced angiogenesis through the release of semaphorin 4D (2007), J. Biol. Chem., 282, 6899-6905.
[Currie 2007] Currie, J.C.; Fortier, S.; Sina, A.; Galipeau, J.; Cao, J.; Annabi, B. MT1-MMP down-regulates the glucose 6-phosphate transporter expression in marrow stromal cells: a molecular link between pro-MMP-2 activation, chemotaxis, and cell survival (2007), J. Biol. Chem., 282, 8142-8149.
[Cao 2008] Cao, J.; Chiarelli, C.; Richman, O.; Zarrabi, K.; Kozarekar, P.; Zucker, S. Membrane type 1 matrix metalloproteinase induces epithelial-to-mesenchymal transition in prostate cancer (2008), J. Biol. Chem., 283, 6232-6240.
[Gioia 2007] Gioia, M.; Monaco, S.; Fasciglione, G.F.; Coletti, A.; Modesti, A.; Marini, S.; Coletta, M. Characterization of the mechanisms by which gelatinase A, neutrophil collagenase, and membrane-type metalloproteinase MMP-14 recognize collagen I and enzymatically process the two alpha-chains (2007), J. Mol. Biol., 368, 1101-1113.
[Lee 2006] Lee, H.; Overall, C.M.; McCulloch, C.A.; Sodek, J. A critical role for the membrane-type 1 matrix metalloproteinase in collagen phagocytosis (2006), Mol. Biol. Cell, 17, 4812-4826.
[Itoh 2006b] Itoh, Y.; Ito, N.; Nagase, H.; Evans, R.D.; Bird, S.A.; Seiki, M. Cell surface collagenolysis requires homodimerization of the membrane-bound collagenase MT1-MMP (2006), Mol. Biol. Cell, 17, 5390-5399.
[Langlois 2007] Langlois, S.; Nyalendo, C.; Di Tomasso, G.; Labrecque, L.; Roghi, C.; Murphy, G.; Gingras, D.; Beliveau, R. Membrane-type 1 matrix metalloproteinase stimulates cell migration through epidermal growth factor receptor transactivation (2007), Mol. Cancer Res., 5, 569-583.
[Barbolina 2008] Barbolina, M.V.; Stack, M.S. Membrane type 1-matrix metalloproteinase: substrate diversity in pericellular proteolysis (2008), Semin. Cell Dev. Biol., 19, 24-33.
[Barbolina 2007] Barbolina, M.V.; Adley, B.P.; Ariztia, E.V.; Liu, Y.; Stack, M.S. Microenvironmental regulation of membrane type 1 matrix metalloproteinase activity in ovarian carcinoma cells via collagen-induced EGR1 expression (2007), J. Biol. Chem., 282, 4924-4931.
[Schram 2008] Schram, K.; Wong, M.M.; Palanivel, R.; No, E.K.; Dixon, I.M.; Sweeney, G. Increased expression and cell surface localization of MT1-MMP plays a role in stimulation of MMP-2 activity by leptin in neonatal rat cardiac myofibroblasts (2008), J. Mol. Cell. Cardiol., 44, 874-881.
[Kolodziej 2010] Kolodziej, S.A.; Hockerman, S.L.; Boehm, T.L.; Carroll, J.N.; DeCrescenzo, G.A.; McDonald, J.J.; Mischke, D.A.; Munie, G.E.; Fletcher, T.R.; Rico, J.G.; Stehle, N.W.; Swearingen, C.; Becker, D.P. Orally bioavailable dual MMP-1/MMP-14 sparing, MMP-13 selective alpha-sulfone hydroxamates (2010), Bioorg. Med. Chem. Lett., 20, 3557-3560.
[Sato 2010] Sato, H.; Takino, T. Coordinate action of membrane-type matrix metalloproteinase -1 (MT1-MMP) and MMP-2 enhances pericellular proteolysis and invasion (2010), Cancer Sci., 101, 843-847.
[Niiya 2009] Niiya, D.; Egawa, N.; Sakamoto, T.; Kikkawa, Y.; Shinkawa, T.; Isobe, T.; Koshikawa, N.; Seiki, M. Identification and characterization of Lutheran blood group glycoprotein as a new substrate of membrane-type 1 matrix metalloproteinase 1 (MT1-MMP): a systemic whole cell analysis of MT1-MMP-associating proteins in A431 cells (2009), J. Biol. Chem., 284, 27360-27369.
[Liu 2010] Liu, G.; Atteridge, C.L.; Wang, X.; Lundgren, A.D.; Wu, J.D. The membrane type matrix metalloproteinase MMP14 mediates constitutive shedding of MHC class I chain-related molecule A independent of A disintegrin and metalloproteinases (2010), J. Immunol., 184, 3346-3350.
[Kaner 2009] Kaner, R.J.; Santiago, F.; Crystal, R.G. Up-regulation of alveolar macrophage matrix metalloproteinases in HIV1(+) smokers with early emphysema (2009), J. Leukoc. Biol., 86, 913-922.
[Crispi 2009] Crispi, S.; Calogero, R.A.; Santini, M.; Mellone, P.; Vincenzi, B.; Citro, G.; Vicidomini, G.; Fasano, S.; Meccariello, R.; Cobellis, G.; Menegozzo, S.; Pierantoni, R.; Facciolo, F.; Baldi, A.; Menegozzo, M. Global gene expression profiling of human pleural mesotheliomas: identification of matrix metalloproteinase 14 (MMP-14) as potential tumour target (2009), PLoS ONE, 4, e7016.
[Itoh 2001] Itoh, Y.; Takamura, A.; Ito, N.; Maru, Y.; Sato, H.; Suenaga, N.; Aoki, T.; Seiki, M. Homophilic complex formation of MT1-MMP facilitates proMMP-2 activation on the cell surface and promotes tumor cell invasion (2001), EMBO J., 20, 4782-4793.
[Hawinkels 2010] Hawinkels, L.J.; Kuiper, P.; Wiercinska, E.; Verspaget, H.W.; Liu, Z.; Pardali, E.; Sier, C.F.; ten Dijke, P. Matrix metalloproteinase-14 (MT1-MMP)-mediated endoglin shedding inhibits tumor angiogenesis (2010), Cancer Res., 70, 4141-4150.
[Koshikawa 2010] Koshikawa, N.; Mizushima, H.; Minegishi, T.; Iwamoto, R.; Mekada, E.; Seiki, M. Membrane type 1-matrix metalloproteinase cleaves off the NH2-terminal portion of heparin-binding epidermal growth factor and converts it into a heparin-independent growth factor (2010), Cancer Res., 70, 6093-6103.
[Koshikawa 2011] Koshikawa, N.; Mizushima, H.; Minegishi, T.; Eguchi, F.; Yotsumoto, F.; Nabeshima, K.; Miyamoto, S.; Mekada, E.; Seiki, M. Proteolytic activation of heparin-binding EGF-like growth factor by membrane-type matrix metalloproteinase-1 in ovarian carcinoma cells (2011), Cancer Sci., 102, 111-116.
[Shields 2011] Shields, M.A.; Dangi-Garimella, S.; Krantz, S.B.; Bentrem, D.J.; Munshi, H.G. Pancreatic cancer cells respond to type I collagen by inducing Snail expression to promote membrane type 1 matrix metalloproteinase-dependent collagen invasion (2011), J. Biol. Chem., 286, 10495-10504.
[Eisenach 2012] Eisenach, P.A.; Correa de Sampaio, P.; Murphy, G.; Roghi, C. Membrane-type 1 matrix metalloproteinase (MT1-MMP) ubiquitination at K581 increases cellular invasion through type-I collagen (2012), J. Biol. Chem., 287, 11533-11545.
[Nguyen 2011] Nguyen, H.L.; Zucker, S.; Zarrabi, K.; Kadam, P.; Schmidt, C.; Cao, J. Oxidative stress and prostate cancer progression are elicited by membrane-type 1 matrix metalloproteinase (2011), Mol. Cancer Res., 9, 1305-1318.
[Ogata 2014] Ogata, H.; Decaneto, E.; Grossman, M.; Havenith, M.; Sagi, I.; Lubitz, W.; Knipp, M. Crystallization and preliminary X-ray crystallographic analysis of the catalytic domain of membrane type 1 matrix metalloproteinase (2014), Acta Crystallogr. Sect. F, 70, 232-235.
[Birukawa 2014] Birukawa, N.; Murase, K.; Sato, Y.; Kosaka, A.; Yoneda, A.; Nishita, H.; Fujita, R.; Nishimura, M.; Ninomiya, T.; Kajiwara, K.; Miyazaki, M.; Nakashima, Y.; Ota, S.; Murakami, Y.; Tanaka, Y.; Minomi, K.; Tamura, Y.; Niitsu, Y. Activated hepatic stellate cells are dependent on self-collagen, cleaved by membrane type 1 matrix metalloproteinase for their growth (2014), J. Biol. Chem., 289, 20209-20221.
[Ma 2014] Ma, J.; Tang, X.; Wong, P.; Jacobs, B.; Borden, E.C.; Bedogni, B. Noncanonical activation of Notch1 protein by membrane type 1 matrix metalloproteinase (MT1-MMP) controls melanoma cell proliferation (2014), J. Biol. Chem., 289, 8442-8449.
[Cuffaro 2019] Cuffaro, D.; Nuti, E.; Gifford, V.; Ito, N.; Camodeca, C.; Tuccinardi, T.; Nencetti, S.; Orlandini, E.; Itoh, Y.; Rossello, A. Design, synthesis and biological evaluation of bifunctional inhibitors of membrane type 1 matrix metalloproteinase (MT1-MMP) (2019), Bioorg. Med. Chem., 27, 196-207 .
[Decaneto 2015] Decaneto, E.; Suladze, S.; Rosin, C.; Havenith, M.; Lubitz, W.; Winter, R. Pressure and temperature effects on the activity and structure of the catalytic domain of human MT1-MMP (2015), Biophys. J., 109, 2371-2381 .
[Pahwa 2019] Pahwa, S.; Bhowmick, M.; Amar, S.; Cao, J.; Strongin, A.Y.; Fridman, R.; Weiss, S.J.; Fields, G.B. Characterization and regulation of MT1-MMP cell surface-associated activity (2019), Chem. Biol. Drug Des., 93, 1251-1264 .
[de Vos 2018] de Vos, I.J.; Tao, E.Y.; Ming Ong, S.L.; Goggi, J.L.; Scerri, T.; Wilson, G.R.; Low, C.G.M.; Wong, A.S.W.; Grussu, D.; Stegmann, A.P.A.; van Geel, M.; Janssen, R.; Amor, D.J.; Bahlo, M.; Dunn, N.R.; Carney, T.J.; Lockhart, P.J.; Coull, B.J.; van Steensel, M.A.M. Functional analysis of a hypomorphic allele shows that MMP14 catalytic activity is the prime determinant of the Winchester syndrome phenotype (2018), Hum. Mol. Genet., 27, 2775-2788 .
[Majali-Martinez 2017] Majali-Martinez, A.; Velicky, P.; Pollheimer, J.; Knoefler, M.; Yung, H.W.; Burton, G.J.; Tabrizi-Wizsy, N.G.; Lang, U.; Hiden, U.; Desoye, G.; Dieber-Rotheneder, M. Endothelin-1 down-regulates matrix metalloproteinase 14 and 15 expression in human first trimester trophoblasts via endothelin receptor type B (2017), Hum. Reprod., 32, 46-54 .
[Overland 2015] Overland, A.C.; Insel, P.A. Heterotrimeric G proteins directly regulate MMP14/membrane type-1 matrix metalloprotease. A novel mechanism for GPCR-EGFR transactivation (2015), J. Biol. Chem., 290, 9941-9947 .
[Majkowska 2017] Majkowska, I.; Shitomi, Y.; Ito, N.; Gray, N.S.; Itoh, Y. Discoidin domain receptor 2 mediates collagen-induced activation of membrane-type 1 matrix metalloproteinase in human fibroblasts (2017), J. Biol. Chem., 292, 6633-6643 .
[Sakr 2018] Sakr, M.; Li, X.-Y.; Sabeh, F.; Feinberg, T.Y.; Tesmer, J.J.G.; Tang, Y.; Weiss, S.J. Tracking the Cartoon mouse phenotype hemopexin domain-dependent regulation of MT1-MMP pericellular collagenolytic activity (2018), J. Biol. Chem., 293, 8113-8127 .
[Ikonomidis 2017] Ikonomidis, J.S.; Nadeau, E.K.; Akerman, A.W.; Stroud, R.E ; Mukherjee, R.; Jones, J.A. Regulation of membrane type-1 matrix metalloproteinase activity and intracellular localization in clinical thoracic aortic aneurysms (2017), J. Thorac. Cardiovasc. Surg., 153, 537-546 .
[Butler 2017] Butler, G.S.; Connor, A.R.; Sounni, N. E.; Eckhard, U.; Morrison, C.J.; Noel, A.; Overall, C.M. Degradomic and yeast 2-hybrid inactive catalytic domain substrate trapping identifies new membrane-type 1 matrix metalloproteinase (MMP14) substrates CCN3 (Nov) and CCN5 (WISP2) (2017), Matrix Biol., 59, 23-38 .
[Decaneto 2017] Decaneto, E.; Vasilevskaya, T.; Kutin, Y.; Ogata, H.; Grossman, M.; Sagi, I.; Havenith, M.; Lubitz, W.; Thiel, W.; Cox, N. Solvent water interactions within the active site of the membrane type I matrix metalloproteinase (2017), Phys. Chem. Chem. Phys., 19, 30316-30331 .
[Cerofolini 2016] Cerofolini, L.; Amar, S.; Lauer, J.L.; Martelli, T.; Fragai, M.; Luchinat, C.; Fields, G.B. Bilayer membrane modulation of membrane type 1 matrix metalloproteinase (MT1-MMP) structure and proteolytic activity (2016), Sci. Rep., 6, 29511 .